IQCB1 (IQ motif containing B1)
Homo sapiens, PhosphoSitePlus regulatory sites

Protein type: Cell development/differentiation
UniProt: Q15051

Modified sites with a known effect (7):
- K19 ubiquitylation: SIAAEVAkSPEQNVP | function: intracellular localization | process: cell cycle regulation; cytoskeletal reorganization | note: regulation of cilia formation | PMID 28498859
- K31 ubiquitylation: NVPVILLkLKEIINI | function: intracellular localization | process: cell cycle regulation; cytoskeletal reorganization | note: regulation of cilia formation | PMID 28498859
- K33 ubiquitylation: PVILLKLkEIINITP | function: intracellular localization | process: cell cycle regulation; cytoskeletal reorganization | note: regulation of cilia formation | PMID 28498859
- K205 ubiquitylation: DLLRIGRkALYSILD | function: intracellular localization | process: cell cycle regulation; cytoskeletal reorganization | note: regulation of cilia formation | PMID 28498859
- K263 ubiquitylation: GLRRLLSkQETGTEF | function: intracellular localization | process: cell cycle regulation; cytoskeletal reorganization | note: regulation of cilia formation | PMID 28498859
- K396 ubiquitylation: KSALIIQkHWRGYRE | domain IQ | function: intracellular localization | process: cell cycle regulation; cytoskeletal reorganization | note: regulation of cilia formation | PMID 28498859
- K528 ubiquitylation: LMKAPSLkEAEGKEP | function: intracellular localization | process: cell cycle regulation; cytoskeletal reorganization | note: regulation of cilia formation | PMID 28498859
